Reaction: 2 PMF (MNXM01) [side 1] + H2 (MNXM1108018) [side 2] + menaquinone-6 (MNXM727389) [side 1] = 2 PMF (MNXM01) [side 2] + menaquinol-6 (MNXM7517) [side 1]
Mass and charge balanced. Transport between compartments.
Compounds:
- PMF (MNXM01; mnx:PMF), H, charge 1, SMILES [H+]
- H2 (MNXM1108018; chebi:18276), H2, charge 0, SMILES [H][H]
- menaquinone-6 (MNXM727389; metacycM:CPD-9724), C41H56O2, charge 0, SMILES CC(C)=CCC/C(C)=C/CC/C(C)=C/CC/C(C)=C/CC/C(C)=C/CC/C(C)=C/CC1=C(C)C(=O)C2=C(C=CC=C2)C1=O
- menaquinol-6 (MNXM7517; chebi:84536), C41H58O2, charge 0, SMILES CC(C)=CCC/C(C)=C/CC/C(C)=C/CC/C(C)=C/CC/C(C)=C/CC/C(C)=C/CC1=C(C)C(O)=C2C=CC=CC2=C1O

The same reaction in each source database:
- ModelSEED: 2 H+ [inside] + H2 [outside] + Menaquinone6 [inside] = 2 H+ [outside] + Menaquinol6 [inside]

Names: HYDA1; hyda

Source identifiers: ModelSEED rxn10968
MetaNetX MNXR145271
